RHEA:38543: S-anthraniloyl-L-cysteinyl-[PqsD protein] + malonyl-CoA + H(+) = L-cysteinyl-[PqsD protein] + (2-aminobenzoyl)acetyl-CoA + CO2

Left side:
- S-anthraniloyl-L-cysteinyl-[PqsD protein]: GENERIC:12689; reactive part S-anthraniloyl-L-cysteine residue (CHEBI:133304)
- malonyl-CoA [malonyl-CoA(5−)]: CHEBI:57384; formula C24H33N7O19P3S, charge -5; SMILES CC(C)(COP(=O)([O-])OP(=O)([O-])OC[C@H]1O[C@@H](n2cnc3c(N)ncnc32)[C@H](O)[C@@H]1OP(=O)([O-])[O-])[C@@H](O)C(=O)NCCC(=O)NCCSC(=O)CC(=O)[O-]
- H(+) [hydron]: CHEBI:15378; formula H, charge 1; SMILES [H+]
Right side:
- L-cysteinyl-[PqsD protein]: GENERIC:12688; reactive part L-cysteine residue (CHEBI:29950)
- (2-aminobenzoyl)acetyl-CoA [2-aminobenzoylacetyl-CoA(4−)]: CHEBI:131447; formula C30H39N8O18P3S, charge -4; SMILES CC(C)(COP(=O)([O-])OP(=O)([O-])OC[C@H]1O[C@@H](n2cnc3c(N)ncnc32)[C@H](O)[C@@H]1OP(=O)([O-])[O-])[C@@H](O)C(=O)NCCC(=O)NCCSC(=O)CC(=O)c1ccccc1N
- CO2 [carbon dioxide]: CHEBI:16526; formula CO2, charge 0; SMILES O=C=O
Reaction SMILES (left to right): *N[C@@H](CSC(=O)C1=CC=CC=C1N)C(*)=O.CC(C)(COP(=O)([O-])OP(=O)([O-])OC[C@H]1O[C@@H](N2C=NC3=C2N=CN=C3N)[C@H](O)[C@@H]1OP(=O)([O-])[O-])[C@@H](O)C(=O)NCCC(=O)NCCSC(=O)CC(=O)[O-].[H+]>>*N[C@@H](CS)C(*)=O.CC(C)(COP(=O)([O-])OP(=O)([O-])OC[C@H]1O[C@@H](N2C=NC3=C2N=CN=C3N)[C@H](O)[C@@H]1OP(=O)([O-])[O-])[C@@H](O)C(=O)NCCC(=O)NCCSC(=O)CC(=O)C1=CC=CC=C1N.O=C=O
Status: approved, chemically balanced.
Cross-references: MetaCyc RXN-17702; KEGG R11587
Comment: RHEA:38543 part of RHEA:50472

Literature: PMID:19694421, PMID:25960261, PMID:24239007
